CDC27: pathway-derived functional interactions
Reactome functional interaction network. Organism: Homo sapiens.

- CDC27 acts on [catalysis, inhibition, same complex, shared input] CDK2.
- CDC27 acts on [catalysis, same complex, shared input] RPS27A, UBA52, UBB, UBC.
- CDC27 acts on [catalysis] CDC6, CDT1, GMNN.
- CDC27 acts on and is acted on by [catalysis, same complex, shared input] ANAPC1, ANAPC10, ANAPC11, ANAPC15, ANAPC16, ANAPC2, ANAPC4, ANAPC5, ANAPC7, BUB1B, BUB3, CDC16, CDC20, CDC23, CDC26, CDK1, MAD2L1, UBE2C, UBE2D1, UBE2E1, UBE2S.
- CDC27 acts on and is inhibited (-) by [activation, inhibition, same complex, shared input] EHMT1, EHMT2.
- CDC27 acts on and is inhibited (-) by [activation, inhibition] VENTX.
- CDC27 is acted on by [catalysis, same complex, shared input] CCNB1, PLK1.
- CDC27 is acted on by [catalysis] ADRM1, PSMA1, PSMA2, PSMA3, PSMA4, PSMA5, PSMA6, PSMA7, PSMB1, PSMB2, PSMB3, PSMB4, PSMB5, PSMB6, PSMB7, PSMC1, PSMC2, PSMC3, PSMC4, PSMC5, PSMC6, PSMD1, PSMD11, PSMD12, PSMD13, PSMD14, PSMD2, PSMD3, PSMD6, PSMD7, PSMD8, SEM1.
- CDC27 is functionally linked, without direction, to [same complex, shared input] AURKA, AURKB, FZR1, NEK2, PTTG1, RB1, SKP2.
- CDC27 is functionally linked, without direction, to [same complex] ANAPC13.
- CDC27 is functionally linked, without direction, to [same reaction] CEBPB, NFKB1, RELA.
- CDC27 is inhibited by (-) [inhibition] CDKN1A, CDKN1B.